integrin alpha 10
KEGG ortholog K06586
Symbol: ITGA10

[Pathways]
PI3K-Akt signaling pathway (map04151)
Focal adhesion (map04510)
ECM-receptor interaction (map04512)
Integrin signaling (map04518)
Regulation of actin cytoskeleton (map04810)
Cytoskeleton in muscle cells (map04820)
Human papillomavirus infection (map05165)
Hypertrophic cardiomyopathy (map05410)
Arrhythmogenic right ventricular cardiomyopathy (map05412)
Dilated cardiomyopathy (map05414)

[Functional classification]
KEGG Orthology (KO) > Brite Hierarchies > Protein families: signaling and cellular processes > Cell adhesion molecules
Cell adhesion molecules > Integrins > Integrin alpha subunits

[Genes in model organisms]
Homo sapiens (human): 101060422, ITGA10
Mus musculus (house mouse): Itga10
Rattus norvegicus (rat): Itga10
Danio rerio (zebrafish): itga10

[References]
Camper L et al. Isolation, cloning, and sequence analysis of the integrin subunit alpha10, a beta1-associated collagen binding integrin expressed on chondrocytes. J Biol Chem 273:20383-9 (1998) PMID:9685391
Bengtsson T et al. Loss of alpha10beta1 integrin expression leads to moderate dysfunction of growth plate chondrocytes. J Cell Sci 118:929-36 (2005) doi:10.1242/jcs.01678
